Cancer-Associated Glycosphingolipids as Tumor Markers and Targets for Cancer Immunotherapy
Cancer-Associated Glycosphingolipids as Tumor Markers and Targets for Cancer Immunotherapy. Sophie Groux-Degroote, et al. Int J Mol Sci. 2021 Jun;22(11):6145. PMC8201009, F1

Proposed biosynthesis pathway for tumor-associated gangliosides. Tumor-associated gangliosides are synthesized from lactosyl-ceramide (LacCer) by the action of the GM3 synthase ST3Gal V that transfers a first sialic acid residue to form GM3 (precursor of the a-series gangliosides). The elongation of GM3 is performed by the sequential action of the β4GalNAc T1 and β3Gal T4 to form GM1, which is further fucosylated by the α1,2-fucosyltransferases FUT1 and FUT2. Alternatively, the action of the GD3 synthase ST8Sia I converts GM3 in GD3, the precursor of the b-series gangliosides, which is the substrate of the β4GalNAc T1 that forms GD2. Finally, GD3 and GD2 can be acetylated by CASD1 sialate O-acetyl-transferase on the C9 position of sialic acids to form 9-O-acetylated GD3 (9-OAcGD3) and 9-O-acetylated GD2 (9-OAcGD2), respectively. It has also been proposed that O-acetylated GD3 can be formed by the transfer of CMP-Neu5,9Ac2 on GM3 by the GD3 synthase. The effects of β4GalNAc T1 and β3Gal T4 on OAcGD3 and OAcGD2, respectively, are currently unknown.

Possible Homo sapiens genes, matched automatically to the figure's text: GAL, ST3, FUT2, FUT1, CASD1
